Organism: Caenorhabditis elegans

Sub-pathway: L-glutamate 5-semialdehyde from L-glutamate
Step 1 of 2: Probable delta-1-pyrroline-5-carboxylate synthase, gene alh-13, UniProt P54889, EC 2.7.2.11, 1.2.1.41
  L-glutamate + ATP = L-glutamyl 5-phosphate + ADP [RHEA:14877]
  L-glutamate 5-semialdehyde + phosphate + NADP(+) = L-glutamyl 5-phosphate + NADPH + H(+) [RHEA:19541]
Step 2 of 2: Probable delta-1-pyrroline-5-carboxylate synthase, gene alh-13, UniProt P54889, EC 2.7.2.11, 1.2.1.41
  L-glutamate + ATP = L-glutamyl 5-phosphate + ADP [RHEA:14877]
  L-glutamate 5-semialdehyde + phosphate + NADP(+) = L-glutamyl 5-phosphate + NADPH + H(+) [RHEA:19541]

Sub-pathway: L-glutamate 5-semialdehyde from L-ornithine
Step 1 of 1: Probable ornithine aminotransferase, mitochondrial, gene oatr-1, UniProt Q18040, EC 2.6.1.13
  a 2-oxocarboxylate + L-ornithine = L-glutamate 5-semialdehyde + an L-alpha-amino acid [RHEA:13877]
  Cofactors: pyridoxal 5'-phosphate
  Location: Mitochondrion matrix
  Evidence for the pathway: by similarity

Sub-pathway: L-proline from L-glutamate 5-semialdehyde
Step 1 of 1: Putative pyrroline-5-carboxylate reductase 4, gene pycr-4, UniProt Q20848, EC 1.5.1.2
  L-proline + NADP(+) = (S)-1-pyrroline-5-carboxylate + NADPH + 2 H(+) [RHEA:14109]
  L-proline + NAD(+) = (S)-1-pyrroline-5-carboxylate + NADH + 2 H(+) [RHEA:14105]

Pathway: L-proline biosynthesis (amino-acid biosynthesis) in Caenorhabditis elegans.
